Organism: Parabacteroides distasonis (strain ATCC 8503 / DSM 20701 / CIP 104284 / JCM 5825 / NCTC 11152)

Member: D-alanine--D-alanine ligase, gene ddl (BDI_2675), UniProt A6LFD0, EC 6.3.2.4
  2 D-alanine + ATP = D-alanyl-D-alanine + ADP + phosphate + H(+) [RHEA:11224]
  Cofactors: Mg(2+), Mn(2+)
  Location: Cytoplasm
  Function: Cell wall formation.
  Evidence for the pathway: by sequence model
Member: Phospho-N-acetylmuramoyl-pentapeptide-transferase, gene mraY (BDI_2490), UniProt A6LEU6, EC 2.7.8.13
  UDP-N-acetyl-alpha-D-muramoyl-L-alanyl-gamma-D-glutamyl-meso-2,6-diaminopimeloyl-D-alanyl-D-alanine + di-trans,octa-cis-undecaprenyl phosphate = di-trans,octa-cis-undecaprenyl diphospho-N-acetyl-alpha-D-muramoyl-L-alanyl-D-glutamyl-meso-2,6-diaminopimeloyl-D-alanyl-D-alanine + UMP [RHEA:28386]
  Cofactors: Mg(2+)
  Location: Cell inner membrane; Multi-pass membrane protein
  Function: Catalyzes the initial step of the lipid cycle reactions in the biosynthesis of the cell wall peptidoglycan: transfers peptidoglycan precursor phospho-MurNAc-pentapeptide from UDP-MurNAc-pentapeptide onto the lipid carrier undecaprenyl phosphate, yielding undecaprenyl-pyrophosphoryl-MurNAc-pentapeptide, known as lipid I.
  Evidence for the pathway: by sequence model
Member: UDP-N-acetylmuramate--L-alanine ligase, gene murC (BDI_2486), UniProt A6LEU2, EC 6.3.2.8
  UDP-N-acetyl-alpha-D-muramate + L-alanine + ATP = UDP-N-acetyl-alpha-D-muramoyl-L-alanine + ADP + phosphate + H(+) [RHEA:23372]
  Location: Cytoplasm
  Evidence for the pathway: by sequence model
Member: UDP-N-acetylmuramoyl-L-alanyl-D-glutamate--2,6-diaminopimelate ligase, gene murE (BDI_2491), UniProt A6LEU7, EC 6.3.2.13
  UDP-N-acetyl-alpha-D-muramoyl-L-alanyl-D-glutamate + meso-2,6-diaminopimelate + ATP = UDP-N-acetyl-alpha-D-muramoyl-L-alanyl-gamma-D-glutamyl-meso-2,6-diaminopimelate + ADP + phosphate + H(+) [RHEA:23676]
  Cofactors: Mg(2+)
  Location: Cytoplasm
  Function: Catalyzes the addition of meso-diaminopimelic acid to the nucleotide precursor UDP-N-acetylmuramoyl-L-alanyl-D-glutamate (UMAG) in the biosynthesis of bacterial cell-wall peptidoglycan.
  Evidence for the pathway: by sequence model
Member: UDP-N-acetylglucosamine--N-acetylmuramyl-(pentapeptide) pyrophosphoryl-undecaprenol N-acetylglucosamine transferase, gene murG (BDI_2487), UniProt A6LEU3, EC 2.4.1.227
  di-trans,octa-cis-undecaprenyl diphospho-N-acetyl-alpha-D-muramoyl-L-alanyl-D-glutamyl-meso-2,6-diaminopimeloyl-D-alanyl-D-alanine + UDP-N-acetyl-alpha-D-glucosamine = di-trans,octa-cis-undecaprenyl diphospho-[N-acetyl-alpha-D-glucosaminyl-(1->4)]-N-acetyl-alpha-D-muramoyl-L-alanyl-D-glutamyl-meso-2,6-diaminopimeloyl-D-alanyl-D-alanine + UDP + H(+) [RHEA:31227]
  Location: Cell inner membrane; Peripheral membrane protein; Cytoplasmic side
  Function: Cell wall formation. Catalyzes the transfer of a GlcNAc subunit on undecaprenyl-pyrophosphoryl-MurNAc-pentapeptide (lipid intermediate I) to form undecaprenyl-pyrophosphoryl-MurNAc-(pentapeptide)GlcNAc (lipid intermediate II).
  Evidence for the pathway: by sequence model

Pathway: peptidoglycan biosynthesis (cell wall biogenesis) in Parabacteroides distasonis (strain ATCC 8503 / DSM 20701 / CIP 104284 / JCM 5825 / NCTC 11152).
